Greatwall- Endosulphin Alpha (ENSA) pathway in the control of G1 and G0
Protein Phosphatases in G1 Regulation. Ruth Martín, et al. Int J Mol Sci. 2020 Jan;21(2):395. PMC7013402, Figure 2

The Greatwall- Endosulphin Alpha (ENSA) pathway in the control of G1 and G0. Left panels, in blue (Saccharomyces cerevisiae): During growth on rich nitrogen and carbon sources, the TORC1 and PKA pathways repress Rim15, and PP2A-B55Cdc55 dephosphorylates and prevents Gis1-mediated transcription of quiescence genes. Upon TORC1 and PKA inhibition, Rim15 is activated and phosphorylates Igo1/2, which is a potent PP2A-B55Cdc55 inhibitor. As PP2A-B55Cdc55 is inactivated, Gis1 initiates the quiescence transcriptional program. Furthermore, inhibition of PP2A-B55Cdc55 favours the post-transcriptional stability of those Gis1-regulated targets. PP2A-B55Cdc55 also counteracts Mpk1 phosphorylation of Sic1 on Thr173. When PP2A-B55Cdc55 is inhibited during nutritional deprivation, Sic1 is stabilized and becomes an inhibitor of Clb5-Cdc28, facilitating the arrest in G1. This regulation also takes places in proliferating cells: during early G1, Rim15 activity is high, preventing Thr173 dephosphorylation and degradation of Sic1. At the Start transition G1 CDK complexes repress Rim15. This results in the activation of PP2A-B55Cdc55 and the dephosphorylation of Sic1 Thr173. Increasing CDK activity brings about multisite phosphorylation of Sic1 that triggers its degradation. In addition, the Rim15-ENSA-PP2A-B55Cdc55pathway regulates the expression of SBF-dependent genes (e.g., CLN1, CLN2) through the phosphorylation of Whi5. During early G1, inhibition of PP2A-B55Cdc55 contributes to the initial phosphorylation of Whi5 by Cln3-Cdc28, which promotes the transcription of CLN1 and CLN2. As Cln1,2-Cdc28 activity rises, Whi5 is further phosphorylated and the Start transition is made irreversible. The antagonistic relation between G1-CDK complexes and Rim15 and their cooperation in the activation of SBF contributes to the homeostatic control of Start, facilitating Whi5 phosphorylation when Cln3 levels are low during growth on poor nutritional conditions. (see main text for details) Right panel, in orange (Schizosaccharomyces pombe): During growth on rich nitrogen and carbon sources, TORC1 and PKA repress Rim15. This inhibition is relieved upon nutritional stress, promoting the phosphorylation of Igo1 and inactivation of PP2A-B55Pab1. Since PP2A-B55Pab1 counteracts CDK-dependent phosphorylation on Wee1 and Cdc25, its inhibition brings about the activation of CDK and mitotic entry at a smaller cell size. In turn, this leads to the engagement of the G1 cell size checkpoint and prolongation of this phase. Additionally, PP2A-B55Pab1 opposes TORC2 phosphorylation on its effector Gad8. Following nitrogen deprivation, PP2A-B55Pab1 inhibition facilitates the phosphorylation of Gad8, G1 arrest and engagement of the sexual differentiation response.

Automatic matches of the figure's words to Homo sapiens gene names (unchecked): TPK1, PPA1, PPA2, WEE1, RICTOR, NAT1, CDC26
